GNAT1: pathway-derived functional interactions
Reactome functional interaction network. Organism: Homo sapiens.

GNAT1 acts on [activation] CNGA1, CNGB1.
GNAT1 inhibits (-) [inhibition, same complex, same reaction, shared input] PDE6B.
GNAT1 inhibits (-) [inhibition, same complex, shared input] PDE6G.
GNAT1 is acted on by [activation, catalysis] GNB5, RGS9.
GNAT1 is acted on by [activation] RGS9BP.
GNAT1 is acted on by [catalysis, same complex, shared input] OPN1LW, OPN1SW.
GNAT1 is acted on by [catalysis] METAP1, METAP2, NMT1, NMT2.
GNAT1 is functionally linked, without direction, to [activation, inhibition, same complex, same reaction, shared input] PDE6A.
GNAT1 is functionally linked, without direction, to [catalysis, inhibition, same complex, shared input] RHO.
GNAT1 is functionally linked, without direction, to [same complex, same reaction] OPN1MW3.
GNAT1 is functionally linked, without direction, to [same complex, shared input] GNB1, GNG10, GNG12, GNG13, GNG2, GNG3, GNG4, GNG5, GNG7, GNG8, GNGT1, GNGT2.
GNAT1 is inhibited by (-) [inhibition] SAG.